LAPTM5: innate immunity interactions
Curated in InnateDB. Organism: Homo sapiens.

LAPTM5 physically associates with SMURF2 (physical association). two hybrid, PMID 15231748